Category: Colorectal cancer cells (part 2 of 2)
Organism: Homo sapiens
Source: Vesiclepedia, tissue

Members (6264):
MIF, MINK1, MINPP1, MISP, MITD1, MIX23, MKI67, MLANA, MLEC, MLF2, MLKL, MLLT11, MLPH, MMAA, MMAB, MME, MMGT1, MMP1, MMP11, MMP13, MMP14, MMP15, MMP19, MMP2, MMP28, MMP7, MMS19, MNDA, MNS1, MOB1A, MOB1B, MOB3A, MOB4, MOCS2, MOG, MOGS, MON2, MORC3, MOS, MOV10, MOXD1, MPC2, MPDU1, MPG, MPHOSPH6, MPI, MPO, MPP1, MPP7, MPRIP
MPST, MPV17, MPZ, MPZL1, MPZL2, MRAS, MRC2, MRE11, MREG, MRGPRF, MRI1, MROH1, MROH2B, MRPL1, MRPL10, MRPL11, MRPL12, MRPL13, MRPL14, MRPL15, MRPL17, MRPL18, MRPL19, MRPL2, MRPL20, MRPL21, MRPL22, MRPL23, MRPL27, MRPL28, MRPL30, MRPL37, MRPL39, MRPL4, MRPL40, MRPL41, MRPL43, MRPL45, MRPL46, MRPL48, MRPL49, MRPL50, MRPL53, MRPL57, MRPL58, MRPL9, MRPS11, MRPS14, MRPS15, MRPS16
MRPS17, MRPS18B, MRPS2, MRPS21, MRPS22, MRPS23, MRPS26, MRPS27, MRPS28, MRPS30, MRPS33, MRPS34, MRPS35, MRPS5, MRPS7, MRPS9, MRRF, MRTFB, MRTO4, MSH2, MSH3, MSH6, MSLN, MSMO1, MSMP, MSN, MSRA, MST1R, MT-CO2, MT-CYB, MT-ND1, MT-ND4, MT-ND5, MTA1, MTA2, MTAP, MTCH2, MTDH, MTG1, MTHFD1, MTHFD1L, MTHFD2, MTHFR, MTHFS, MTM1, MTMR1, MTMR2, MTMR8, MTOR, MTPN
MTR, MTREX, MTSS2, MTTP, MTX2, MUC1, MUC13, MUC16, MUC4, MUC5AC, MUC5B, MUC6, MVB12A, MVB12B, MVD, MVK, MVP, MX1, MX2, MXRA5, MXRA7, MXRA8, MYADM, MYBBP1A, MYCBP, MYCBP2, MYDGF, MYG1, MYH1, MYH10, MYH11, MYH13, MYH14, MYH2, MYH3, MYH4, MYH6, MYH7, MYH7B, MYH8, MYH9, MYL1, MYL10, MYL12A, MYL12B, MYL2, MYL3, MYL4, MYL6, MYL6B
MYL9, MYO10, MYO15B, MYO16, MYO18A, MYO1A, MYO1B, MYO1C, MYO1D, MYO1E, MYO1F, MYO1G, MYO5A, MYO5B, MYO5C, MYO6, MYO7A, MYO7B, MYO9B, MYOCD, MYOF, MYOM1, MYORG, MYZAP, MZB1, MZT2A, NAA10, NAA15, NAA16, NAA20, NAA25, NAA38, NAA40, NAA50, NAA60, NAALADL1, NAB2, NACA, NADK, NADK2, NADSYN1, NAE1, NAGA, NAGK, NAGLU, NAMPT, NANP, NANS, NAP1L1, NAP1L4
NAPA, NAPEPLD, NAPG, NAPRT, NARS1, NASP, NAT1, NAT10, NAT2, NAXD, NAXE, NBEA, NBEAL2, NBPF3, NBR1, NCALD, NCAM1, NCAM2, NCAPD2, NCAPD3, NCAPG, NCAPH, NCBP1, NCBP2, NCCRP1, NCDN, NCEH1, NCK1, NCK2, NCKAP1, NCKAP1L, NCL, NCLN, NCOA4, NCOA5, NCR3LG1, NCSTN, NDE1, NDEL1, NDFIP1, NDFIP2, NDNF, NDRG1, NDRG2, NDRG3, NDRG4, NDUFA10, NDUFA11, NDUFA12, NDUFA13
NDUFA2, NDUFA4, NDUFA5, NDUFA6, NDUFA7, NDUFA9, NDUFAF2, NDUFAF4, NDUFB1, NDUFB10, NDUFB11, NDUFB3, NDUFB4, NDUFB5, NDUFB6, NDUFB7, NDUFB8, NDUFB9, NDUFC2, NDUFS1, NDUFS2, NDUFS3, NDUFS4, NDUFS5, NDUFS6, NDUFS7, NDUFS8, NDUFV1, NDUFV2, NEB, NEBL, NECAP2, NECTIN1, NECTIN2, NECTIN3, NECTIN4, NEDD1, NEDD4, NEDD4L, NEDD8, NEFH, NEFL, NEFM, NEGR1, NEK6, NEK9, NELFB, NELFCD, NELL2, NENF
NEO1, NES, NEU1, NEU3, NEXN, NF1, NF2, NFKB1, NFKB2, NFYC, NGDN, NGFR, NGLY1, NHERF1, NHERF2, NHLRC2, NHLRC3, NHP2, NHS, NHSL1, NHSL3, NIBAN1, NIBAN2, NID1, NID2, NIF3L1, NIFK, NINJ1, NINJ2, NIP7, NIPSNAP1, NIPSNAP2, NIPSNAP3A, NIT1, NIT2, NKD1, NKRF, NLE1, NLGN1, NLGN4X, NLN, NLRP1, NLRP2, NLRX1, NMD3, NME1, NME2, NME2P1, NME3, NME4
NMES1, NMRAL1, NMT1, NMT2, NMU, NNMT, NNT, NOB1, NOC2L, NOC3L, NOC4L, NOL11, NOL3, NOL6, NOLC1, NOM1, NOMO1, NOMO2, NOMO3, NONO, NOP10, NOP16, NOP2, NOP56, NOP58, NOSIP, NOSTRIN, NOTCH1, NOTCH2, NOTCH3, NOTUM, NPC1, NPC2, NPDC1, NPEPPS, NPM1, NPM3, NPNT, NPR1, NPR2, NPR3, NPTN, NPTX1, NPW, NPY1R, NQO1, NQO2, NR2C2AP, NR3C1, NRAC
NRAS, NRBF2, NRBP1, NRDC, NRF1, NRN1, NRP1, NRP2, NRSN2, NSDHL, NSF, NSFL1C, NSMCE1, NSMCE2, NSUN2, NSUN5, NSUN6, NT5C, NT5C2, NT5C3A, NT5DC1, NT5E, NTMT1, NTN1, NTN4, NTPCR, NTS, NTSR1, NUBP2, NUCB1, NUCB2, NUDC, NUDCD1, NUDCD2, NUDT1, NUDT12, NUDT15, NUDT16, NUDT16L1, NUDT2, NUDT21, NUDT4, NUDT5, NUDT9, NUMA1, NUMB, NUP107, NUP133, NUP153, NUP155
NUP160, NUP188, NUP205, NUP210, NUP210L, NUP214, NUP35, NUP37, NUP43, NUP50, NUP54, NUP62, NUP85, NUP88, NUP93, NUP98, NUTF2, NXF1, NXN, OAF, OAS1, OAS2, OAS3, OASL, OAT, OCA2, OCC1, OCIAD1, OCIAD2, OCLN, ODR4, OFD1, OGA, OGDH, OGT, OLA1, OLFM1, OLFM2, OLFM4, OLFML2A, OLFML2B, OLFML3, OLR1, OPA1, OPA3, OPLAH, OPTN, OR10A5, OR2K2, OR2T6
OR3A3, OR4A16, OR51F2, OR52B4, OR5B3, OR5P3, OR5V1, OR6C74, ORAI1, ORMDL1, ORMDL3, OSBP, OSBP2, OSBPL11, OSBPL3, OSBPL9, OSCP1, OSGEP, OSM, OSMR, OSTC, OSTF1, OSTM1, OTC, OTOF, OTUB1, OTUB2, OTUD5, OTUD7B, OTULIN, OVCA2, OXCT1, OXR1, OXSR1, OXTR, P2RX5, P2RX7, P2RY2, P2RY8, P3H1, P3H2, P4HA1, P4HA2, P4HB, PA2G4, PAAF1, PABPC1, PABPC1L, PABPC3, PABPC4
PABPC5, PABPN1, PACC1, PACSIN1, PACSIN2, PACSIN3, PADI2, PADI3, PAF1, PAFAH1B1, PAFAH1B2, PAFAH1B3, PAFAH2, PAG1, PAH, PAICS, PAIP1, PAK1, PAK2, PAK3, PAK4, PAK6, PALD1, PALLD, PALM, PALS1, PALS2, PAM, PAM16, PANK4, PANX1, PAPLN, PAPOLB, PAPPA, PAPSS1, PAPSS2, PARD3, PARD3B, PARD6B, PARK7, PARP1, PARP12, PARP14, PARP4, PARP9, PARVA, PARVB, PARVG, PATJ, PAWR
PAXX, PBDC1, PBK, PBOV1, PBX4, PBXIP1, PC, PCBD1, PCBD2, PCBP1, PCBP2, PCBP3, PCCB, PCDH1, PCDH12, PCDH18, PCDHB16, PCDHB3, PCDHGC3, PCID2, PCK1, PCK2, PCLO, PCM1, PCMT1, PCNA, PCNP, PCNX3, PCOLCE, PCOLCE2, PCSK1, PCSK1N, PCSK5, PCSK6, PCSK9, PCTP, PCYOX1, PCYOX1L, PCYT1B, PCYT2, PDAP1, PDCD10, PDCD2L, PDCD4, PDCD5, PDCD6, PDCD6IP, PDCD7, PDCL3, PDE12
PDE1A, PDE1C, PDE3B, PDE5A, PDE6A, PDE6C, PDE6D, PDE8B, PDGFC, PDGFD, PDGFRA, PDGFRB, PDGFRL, PDHA1, PDHB, PDHX, PDIA3, PDIA4, PDIA5, PDIA6, PDLIM1, PDLIM2, PDLIM4, PDLIM5, PDLIM7, PDP1, PDRG1, PDS5A, PDS5B, PDXDC1, PDXK, PDZD11, PDZD2, PDZK1, PDZK1IP1, PEA15, PEBP1, PECAM1, PEDS1, PEF1, PEG10, PELI1, PELI2, PELO, PELP1, PEPD, PERP, PES1, PEX11B, PEX14
PEX16, PFAS, PFDN1, PFDN2, PFDN4, PFDN5, PFDN6, PFKFB2, PFKFB3, PFKL, PFKM, PFKP, PFN1, PFN2, PGAM1, PGAM2, PGAM4, PGAM5, PGAP6, PGBD5, PGD, PGK1, PGK2, PGLS, PGLYRP3, PGM1, PGM2, PGM2L1, PGM3, PGP, PGPEP1, PGRMC1, PGRMC2, PHACTR4, PHB1, PHB2, PHF10, PHF14, PHF5A, PHF6, PHGDH, PHKA1, PHKB, PHLDA1, PHLDA2, PHLDA3, PHPT1, PHYHIPL, PI15, PI4K2A
PI4KA, PICALM, PIEZO1, PIGK, PIGP, PIGR, PIGS, PIGU, PIK3AP1, PIK3C2A, PIK3CG, PIK3R1, PIK3R2, PIK3R3, PIK3R4, PIN1, PIN4, PIP4K2A, PIP4K2B, PIP4K2C, PIP4P1, PIP4P2, PIP5K1A, PIP5K1B, PIPOX, PIPSL, PIR, PITPNA, PITPNB, PITRM1, PKD1L1, PKLR, PKM, PKN1, PKN2, PKN3, PKP1, PKP2, PKP3, PKP4, PLA1A, PLA2G2A, PLA2G2D, PLA2G4A, PLAA, PLAAT3, PLAC8, PLAT, PLAU, PLAUR
PLBD1, PLBD2, PLCB1, PLCB3, PLCB4, PLCD1, PLCD3, PLCG1, PLCG2, PLCL1, PLD1, PLD2, PLD3, PLD5, PLEC, PLEK, PLEK2, PLEKHA4, PLEKHA5, PLEKHB2, PLEKHF2, PLEKHN1, PLEKHO2, PLEKHS1, PLG, PLGRKT, PLIN2, PLIN3, PLK1, PLLP, PLOD1, PLOD2, PLOD3, PLP1, PLP2, PLPBP, PLPP1, PLPP2, PLPP3, PLRG1, PLS1, PLS3, PLSCR1, PLSCR3, PLSCR4, PLTP, PLXNA1, PLXNA2, PLXNA3, PLXNA4
PLXNB1, PLXNB2, PLXNB3, PLXNC1, PLXND1, PM20D2, PMEL, PML, PMM2, PMPCA, PMPCB, PMVK, PNKP, PNMA2, PNN, PNO1, PNP, PNPO, PNPT1, PNRC1, PODXL, PODXL2, POF1B, POFUT1, POGLUT1, POGLUT3, POLD1, POLD2, POLDIP2, POLE, POLE3, POLE4, POLR1A, POLR1B, POLR1C, POLR1D, POLR2A, POLR2B, POLR2C, POLR2E, POLR2G, POLR2H, POLR2I, POLR2J, POLR2L, POLR3A, POLR3B, POLR3C, POLR3H, POMP
PON2, POP1, POP7, POR, POSTN, POTEE, POTEF, POTEI, POTEJ, POTEKP, PPA1, PPA2, PPAN, PPARG, PPAT, PPCS, PPFIA1, PPFIA3, PPFIBP1, PPFIBP2, PPIA, PPIAL4A, PPIAL4C, PPIAL4G, PPIB, PPIC, PPID, PPIE, PPIF, PPIH, PPIL1, PPIL2, PPIL3, PPIL4, PPIP5K1, PPL, PPM1B, PPM1F, PPM1G, PPME1, PPOX, PPP1CA, PPP1CB, PPP1CC, PPP1R12A, PPP1R13L, PPP1R14A, PPP1R14B, PPP1R16A, PPP1R16B
PPP1R18, PPP1R1B, PPP1R21, PPP1R2B, PPP1R7, PPP1R8, PPP2CA, PPP2CB, PPP2R1A, PPP2R1B, PPP2R2A, PPP2R2D, PPP2R5A, PPP2R5C, PPP2R5D, PPP2R5E, PPP3CA, PPP3CB, PPP3CC, PPP3R1, PPP4C, PPP4R2, PPP5C, PPP6C, PPP6R1, PPT1, PRAF2, PRC1, PRCP, PRDX1, PRDX2, PRDX3, PRDX4, PRDX5, PRDX6, PREB, PREP, PREX1, PREX2, PRF1, PRG2, PRG4, PRIM1, PRKAA1, PRKAA2, PRKAB1, PRKACA, PRKACB, PRKACG, PRKAG1
PRKAR1A, PRKAR1B, PRKAR2A, PRKAR2B, PRKCA, PRKCB, PRKCD, PRKCI, PRKCSH, PRKD3, PRKDC, PRKG1, PRKRA, PRMT1, PRMT5, PRNP, PROCR, PROM1, PROM2, PROS1, PROSER2, PRPF19, PRPF31, PRPF38A, PRPF40A, PRPF6, PRPF8, PRPH, PRPS1, PRPS1L1, PRPS2, PRPSAP1, PRPSAP2, PRR12, PRR15L, PRR7, PRRC1, PRRG1, PRSS1, PRSS2, PRSS21, PRSS22, PRSS23, PRSS3, PRSS35, PRSS8, PRTFDC1, PRTN3, PRUNE2, PRXL2A
PRXL2B, PSAP, PSAT1, PSCA, PSEN1, PSENEN, PSG9, PSIP1, PSMA1, PSMA2, PSMA3, PSMA4, PSMA5, PSMA6, PSMA7, PSMA8, PSMB1, PSMB10, PSMB2, PSMB3, PSMB4, PSMB5, PSMB6, PSMB7, PSMB8, PSMB9, PSMC1, PSMC2, PSMC3, PSMC4, PSMC5, PSMC6, PSMD1, PSMD10, PSMD11, PSMD12, PSMD13, PSMD14, PSMD2, PSMD3, PSMD4, PSMD5, PSMD6, PSMD7, PSMD8, PSMD9, PSME1, PSME2, PSME3, PSME4
PSMF1, PSMG1, PSMG2, PSMG3, PSMG4, PSPC1, PSPH, PSTPIP2, PTBP1, PTBP3, PTCD3, PTCH1, PTDSS1, PTER, PTGDR2, PTGDS, PTGES, PTGES2, PTGES3, PTGFRN, PTGR1, PTGS1, PTGS2, PTHLH, PTK2, PTK7, PTMA, PTMS, PTN, PTP4A1, PTP4A2, PTPA, PTPMT1, PTPN1, PTPN11, PTPN12, PTPN13, PTPN2, PTPN23, PTPN6, PTPN9, PTPRA, PTPRC, PTPRD, PTPRE, PTPRF, PTPRG, PTPRH, PTPRJ, PTPRK
PTPRM, PTPRS, PTPRZ1, PTRH2, PTRHD1, PTTG1IP, PTX3, PUDP, PUF60, PUM1, PUM3, PURA, PURB, PUS1, PUS3, PUS7, PVALB, PVR, PXDN, PXDNL, PXK, PXN, PYCARD, PYCR1, PYCR2, PYCR3, PYGB, PYGL, PYGM, PYM1, PZP, QARS1, QDPR, QNG1, QPCT, QPRT, QSOX1, QSOX2, QTRT1, QTRT2, RAB10, RAB11A, RAB11B, RAB11FIP1, RAB11FIP5, RAB12, RAB13, RAB14, RAB15, RAB17
RAB18, RAB19, RAB1A, RAB1B, RAB20, RAB21, RAB22A, RAB23, RAB24, RAB25, RAB27A, RAB27B, RAB2A, RAB2B, RAB31, RAB32, RAB33B, RAB34, RAB35, RAB36, RAB38, RAB39A, RAB39B, RAB3A, RAB3B, RAB3C, RAB3D, RAB3GAP1, RAB3GAP2, RAB43, RAB4A, RAB4B, RAB5A, RAB5B, RAB5C, RAB6A, RAB6B, RAB6C, RAB6D, RAB7A, RAB7B, RAB8A, RAB8B, RAB9A, RABAC1, RABGAP1, RABGEF1, RABGGTA, RABGGTB, RABIF
RABL6, RAC1, RAC2, RAC3, RACGAP1, RACK1, RAD21, RAD23A, RAD23B, RAD50, RAD54B, RADIL, RAE1, RAF1, RAI14, RALA, RALB, RALY, RALYL, RAN, RANBP1, RANBP10, RANBP2, RANBP6, RANBP9, RANGAP1, RANGRF, RAP1A, RAP1B, RAP1BL, RAP1GDS1, RAP2A, RAP2B, RAP2C, RAPGEF2, RAPH1, RARRES1, RARRES2, RARS1, RASA1, RASA2, RASA3, RASAL3, RB1, RBBP4, RBBP7, RBM12B, RBM15, RBM25, RBM27
RBM28, RBM3, RBM39, RBM4, RBM42, RBM8A, RBMX, RBMXL2, RBP1, RBX1, RCC1, RCC2, RCL1, RCN1, RCN2, RCOR1, RCOR3, RDH10, RDH11, RDH13, RDX, RECK, RECQL, REEP5, REEP6, REG4, RELA, RELCH, RELL1, RELN, RELT, RENBP, REP15, REPIN1, REPS1, REPS2, RETREG3, RETSAT, REXO2, REXO4, RFC2, RFC3, RFC4, RFC5, RFTN1, RFTN2, RGN, RGS10, RGS17, RGS19
RGS20, RGS4, RHAG, RHBDD2, RHBDF1, RHBDF2, RHEB, RHOA, RHOB, RHOBTB3, RHOC, RHOD, RHOF, RHOG, RHOH, RHOQ, RHOV, RHOXF2, RHPN2, RIC8A, RICTOR, RIDA, RIF1, RIGI, RIMOC1, RIN1, RIOK1, RIOK2, RIOX2, RIPOR1, RIT1, RLBP1, RMDN1, RMDN3, RMI2, RMND1, RNASE4, RNASEH2A, RNASEH2B, RNASEH2C, RNASET2, RND3, RNF11, RNF13, RNF130, RNF17, RNF20, RNF213, RNF40, RNF43
RNF7, RNH1, RNMT, RNPEP, RNPS1, RO60, ROBO1, ROBO2, ROCK1, ROCK2, ROMO1, ROR1, ROR2, ROS1, RP1, RP2, RPA1, RPA2, RPA3, RPAP1, RPE, RPF2, RPIA, RPL10, RPL10A, RPL10L, RPL11, RPL12, RPL13, RPL13A, RPL14, RPL15, RPL17, RPL18, RPL18A, RPL19, RPL21, RPL22, RPL22L1, RPL23, RPL23A, RPL24, RPL26, RPL26L1, RPL27, RPL27A, RPL28, RPL29, RPL3, RPL30
RPL31, RPL32, RPL34, RPL35, RPL35A, RPL36, RPL36A, RPL36AL, RPL37, RPL37A, RPL38, RPL3L, RPL4, RPL5, RPL6, RPL7, RPL7A, RPL7L1, RPL8, RPL9P8, RPLP0, RPLP0P6, RPLP1, RPLP2, RPN1, RPN2, RPP14, RPP30, RPRD1B, RPS10, RPS11, RPS12, RPS13, RPS14, RPS15, RPS15A, RPS16, RPS17, RPS18, RPS19, RPS2, RPS20, RPS21, RPS23, RPS24, RPS25, RPS26, RPS27, RPS27A, RPS27L
RPS28, RPS29, RPS3, RPS3A, RPS4X, RPS4Y1, RPS4Y2, RPS5, RPS6, RPS6KA1, RPS6KA2, RPS6KA3, RPS6KA6, RPS6KB1, RPS7, RPS8, RPS9, RPSA, RPSA2, RRAD, RRAGA, RRAGC, RRAS, RRAS2, RRBP1, RRM1, RRM2, RRM2B, RRN3, RRP1, RRP12, RRP1B, RRP8, RRP9, RRS1, RSF1, RSL1D1, RSL24D1, RSPRY1, RSU1, RTCA, RTCB, RTF2, RTKN, RTL8C, RTN1, RTN3, RTN4, RTN4RL2, RTRAF
RTTN, RUFY1, RUFY3, RUNX1, RUSC1, RUVBL1, RUVBL2, S100A1, S100A10, S100A11, S100A12, S100A13, S100A14, S100A16, S100A2, S100A4, S100A6, S100A7, S100A7A, S100A8, S100A9, S100B, S100P, S1PR1, S1PR2, S1PR4, SAA1, SAA2, SACM1L, SAE1, SAFB2, SAMD5, SAMD9, SAMD9L, SAMHD1, SAMM50, SAP18, SAR1A, SAR1B, SARDH, SARG, SARNP, SARS1, SARS2, SART3, SASH3, SBDS, SBF1, SBF2, SBNO1
SBSN, SBSPON, SCAF4, SCAI, SCAMP1, SCAMP2, SCAMP3, SCAMP4, SCARB1, SCARB2, SCCPDH, SCD, SCFD1, SCG2, SCG5, SCIN, SCLY, SCO1, SCP2, SCPEP1, SCRIB, SCRN1, SCRN2, SCYL1, SCYL2, SCYL3, SDC1, SDC2, SDC3, SDC4, SDCBP, SDCBP2, SDF2, SDF2L1, SDF4, SDHA, SDHAF2, SDHB, SDK1, SDSL, SEC11A, SEC13, SEC14L1, SEC14L2, SEC16A, SEC22A, SEC22B, SEC23A, SEC23B, SEC23IP
SEC24A, SEC24B, SEC24C, SEC24D, SEC31A, SEC61A1, SEC61B, SEC61G, SECTM1, SEH1L, SEL1L, SELENBP1, SELENOF, SELENOI, SELENOO, SELP, SELPLG, SEMA3A, SEMA3B, SEMA3C, SEMA3D, SEMA3F, SEMA4A, SEMA4C, SEMA4D, SEMA5A, SEMG1, SEPHS1, SEPSECS, SEPTIN1, SEPTIN10, SEPTIN11, SEPTIN2, SEPTIN4, SEPTIN6, SEPTIN7, SEPTIN8, SEPTIN9, SERAC1, SERBP1, SERINC1, SERINC2, SERINC3, SERINC5, SERPINA1, SERPINA3, SERPINA6, SERPINB1, SERPINB12, SERPINB2
SERPINB3, SERPINB4, SERPINB5, SERPINB6, SERPINB8, SERPINB9, SERPINC1, SERPIND1, SERPINE1, SERPINE2, SERPINF1, SERPINH1, SESTD1, SET, SETBP1, SETD4, SETSIP, SETX, SF1, SF3A1, SF3A2, SF3A3, SF3B1, SF3B2, SF3B3, SF3B4, SF3B5, SF3B6, SFN, SFPQ, SFRP1, SFT2D1, SFT2D2, SFTPB, SFXN1, SFXN2, SFXN3, SGCB, SGCD, SGCE, SGPL1, SGSH, SGTA, SGTB, SH2D1A, SH2D2A, SH3BGRL, SH3BGRL2, SH3BGRL3, SH3BP4
SH3GL1, SH3GL2, SH3GLB1, SH3KBP1, SHB, SHC1, SHCBP1, SHH, SHISA2, SHISA3, SHMT1, SHMT2, SHOC2, SHPK, SHROOM2, SHROOM3, SHTN1, SI, SIAE, SIGIRR, SIGLEC1, SIGMAR1, SIL1, SIM2, SIN3A, SIPA1, SIRPA, SIRT5, SIT1, SKIC2, SKIC3, SKIC8, SKIL, SKP1, SLA2, SLC11A2, SLC12A1, SLC12A2, SLC12A4, SLC12A5, SLC12A6, SLC12A7, SLC12A9, SLC15A1, SLC15A4, SLC15A5, SLC16A1, SLC16A10, SLC16A2, SLC16A3
SLC16A4, SLC17A5, SLC18A2, SLC19A1, SLC19A2, SLC1A1, SLC1A3, SLC1A4, SLC1A5, SLC1A6, SLC20A1, SLC20A2, SLC22A13, SLC22A23, SLC22A5, SLC23A2, SLC25A1, SLC25A10, SLC25A11, SLC25A12, SLC25A13, SLC25A22, SLC25A24, SLC25A3, SLC25A31, SLC25A37, SLC25A4, SLC25A40, SLC25A5, SLC25A6, SLC26A6, SLC27A3, SLC27A4, SLC29A1, SLC29A2, SLC2A1, SLC2A12, SLC2A14, SLC2A3, SLC2A5, SLC2A6, SLC30A1, SLC30A7, SLC31A1, SLC33A1, SLC34A2, SLC35B2, SLC35E1, SLC35F2, SLC35F5
SLC35F6, SLC37A2, SLC38A1, SLC38A2, SLC38A3, SLC38A4, SLC38A5, SLC38A9, SLC39A1, SLC39A10, SLC39A11, SLC39A14, SLC39A3, SLC39A4, SLC39A6, SLC39A7, SLC3A2, SLC43A1, SLC43A2, SLC43A3, SLC44A1, SLC44A2, SLC44A4, SLC45A2, SLC46A1, SLC49A4, SLC4A10, SLC4A11, SLC4A1AP, SLC4A2, SLC4A7, SLC4A8, SLC52A2, SLC52A3, SLC5A1, SLC5A6, SLC67A1, SLC6A14, SLC6A6, SLC6A8, SLC6A9, SLC7A1, SLC7A11, SLC7A2, SLC7A3, SLC7A4, SLC7A5, SLC7A6, SLC7A8, SLC8A1
SLC9A1, SLC9A6, SLCO3A1, SLCO4A1, SLCO4C1, SLFN13, SLIRP, SLIT1, SLIT2, SLITRK4, SLITRK6, SLK, SLTM, SMAD1, SMAD2, SMAD3, SMAD5, SMAD9, SMAGP, SMAP, SMAP1, SMARCA1, SMARCA2, SMARCA4, SMARCAD1, SMARCB1, SMARCC1, SMARCC2, SMARCD1, SMARCD2, SMARCE1, SMC1A, SMC1B, SMC2, SMC3, SMC4, SMC5, SMCHD1, SMG1, SMG8, SMG9, SMIM10, SMIM2, SMIM5, SMN1, SMOC1, SMOC2, SMPD4, SMPDL3B, SMS
SMTN, SMU1, SMYD3, SMYD5, SNAP23, SNAP25, SNAP29, SNAP91, SNAPIN, SNCA, SNCG, SND1, SNED1, SNF8, SNRNP200, SNRNP40, SNRNP70, SNRPA, SNRPB, SNRPB2, SNRPC, SNRPD1, SNRPD2, SNRPD3, SNRPE, SNRPF, SNRPG, SNRPN, SNTB1, SNTB2, SNU13, SNUPN, SNW1, SNX1, SNX12, SNX17, SNX18, SNX2, SNX24, SNX27, SNX3, SNX33, SNX4, SNX5, SNX6, SNX8, SNX9, SOD1, SOD2, SOD3
SON, SORBS1, SORBS3, SORD, SORL1, SORT1, SOSTDC1, SOX6, SP100, SPA17, SPAG1, SPAG9, SPANXC, SPARC, SPAST, SPATS2L, SPC24, SPC25, SPCS1, SPCS2, SPCS3, SPEF2, SPEN, SPG21, SPIN3, SPIN4, SPINT1, SPINT2, SPMIP10, SPN, SPNS1, SPO11, SPOCK1, SPOCK2, SPON1, SPON2, SPP1, SPP2, SPPL2A, SPR, SPRED1, SPRY2, SPRY4, SPRYD4, SPRYD7, SPTA1, SPTAN1, SPTB, SPTBN1, SPTBN2
SPTBN4, SPTLC1, SPTLC2, SQOR, SQSTM1, SRA1, SRC, SREK1, SRGAP1, SRGAP2, SRGN, SRI, SRM, SRP14, SRP19, SRP54, SRP68, SRP72, SRP9, SRPK1, SRPK2, SRPRA, SRPX, SRPX2, SRR, SRRM1, SRRM2, SRRM5, SRRT, SRSF1, SRSF10, SRSF11, SRSF2, SRSF3, SRSF4, SRSF5, SRSF6, SRSF7, SRSF8, SRSF9, SRXN1, SSB, SSBP1, SSC5D, SSH2, SSR1, SSR3, SSR4, SSRP1, ST13
ST14, ST3GAL1, ST3GAL4, ST6GAL1, STAC3, STAG2, STAM, STAM2, STAMBP, STAMBPL1, STARD10, STARD3, STARD3NL, STARD5, STAT1, STAT2, STAT3, STAT5A, STAT5B, STATH, STAU1, STAU2, STC1, STC2, STEAP2, STEAP3, STEAP4, STIM1, STING1, STIP1, STK10, STK16, STK24, STK25, STK26, STK3, STK38, STK38L, STK39, STK4, STK40, STMN1, STMN2, STMP1, STOM, STOML2, STON2, STRA6, STRAP, STRBP
STRIP2, STRN3, STT3A, STT3B, STUB1, STX10, STX12, STX16, STX1A, STX2, STX3, STX4, STX5, STX6, STX7, STX8, STXBP1, STXBP2, STXBP3, STXBP6, SUB1, SUCLA2, SUCLG1, SUCLG2, SUDS3, SUGP2, SUGT1, SULF1, SULF2, SULT1A1, SULT1A3, SULT1A4, SULT1B1, SULT1C2, SULT1E1, SULT2B1, SUMF2, SUMO1, SUMO2, SUMO3, SUPT16H, SUPT4H1, SUPT5H, SURF1, SURF4, SUSD1, SUSD2, SUSD3, SV2A, SVEP1
SVIL, SVIP, SWAP70, SYAP1, SYF2, SYK, SYMPK, SYNCRIP, SYNE2, SYNGR1, SYNGR2, SYNPO, SYPL1, SYS1, SYT1, SYT7, SYTL5, SYVN1, TACC1, TACSTD2, TAF10, TAF15, TAF1C, TAF9B, TAGLN, TAGLN2, TAGLN3, TALDO1, TAMM41, TANC1, TANK, TAOK1, TAOK3, TAP2, TAPBP, TARBP1, TARDBP, TARS1, TARS3, TAS1R1, TASOR2, TATDN1, TAX1BP1, TAX1BP3, TBATA, TBC1D10A, TBC1D10B, TBC1D15, TBC1D17, TBC1D2
TBC1D24, TBC1D4, TBC1D9B, TBCA, TBCB, TBCC, TBCD, TBCE, TBK1, TBL1XR1, TBL2, TBL3, TBPL1, TBRG4, TBX6, TBXAS1, TCAF1, TCEA1, TCHH, TCIRG1, TCOF1, TCP1, TCP11L1, TECR, TECTA, TEKT4, TELO2, TENM1, TENM2, TENM3, TENM4, TEP1, TERF2IP, TES, TESC, TEX10, TEX15, TF, TFAM, TFAP4, TFB2M, TFCP2, TFEB, TFG, TFRC, TGFA, TGFB1, TGFB1I1, TGFB2, TGFB3
TGFBI, TGFBR1, TGFBR3, TGFBRAP1, TGM2, TGM3, TGM5, TGM6, TGOLN2, THADA, THAP11, THBD, THBS1, THBS2, THBS3, THBS4, THEM6, THEMIS, THG1L, THNSL2, THOC1, THOC2, THOC3, THOC5, THOC6, THOC7, THOP1, THRAP3, THSD4, THUMPD2, THUMPD3, THY1, THYN1, TIAL1, TIFA, TIGAR, TIMM13, TIMM23, TIMM44, TIMM50, TIMM8A, TIMM8B, TIMM9, TIMP1, TIMP2, TIMP3, TINAGL1, TIPRL, TJP1, TJP2
TJP3, TKFC, TKT, TLE3, TLE4, TLK2, TLN1, TLN2, TLNRD1, TLR2, TLR3, TM4SF1, TM4SF20, TM7SF3, TM9SF2, TM9SF3, TM9SF4, TMA16, TMA7, TMBIM1, TMC4, TMC5, TMC6, TMC7, TMC8, TMCC1, TMCO1, TMED1, TMED10, TMED2, TMED4, TMED5, TMED7, TMED9, TMEM100, TMEM106B, TMEM109, TMEM11, TMEM119, TMEM120A, TMEM127, TMEM138, TMEM147, TMEM14C, TMEM163, TMEM165, TMEM167A, TMEM168, TMEM179B, TMEM192
TMEM200A, TMEM205, TMEM209, TMEM214, TMEM222, TMEM230, TMEM237, TMEM238, TMEM243, TMEM245, TMEM256, TMEM258, TMEM30A, TMEM30B, TMEM33, TMEM38A, TMEM41B, TMEM43, TMEM47, TMEM50A, TMEM50B, TMEM51, TMEM54, TMEM59, TMEM63A, TMEM63B, TMEM65, TMEM68, TMEM70, TMEM87A, TMEM9, TMEM97, TMEM9B, TMF1, TMIGD2, TMOD3, TMPO, TMPRSS4, TMPRSS7, TMSB10, TMT1A, TMT1B, TMUB1, TMX1, TMX2, TMX3, TNC, TNFAIP2, TNFAIP6, TNFAIP8
TNFAIP8L1, TNFRSF10A, TNFRSF10B, TNFRSF10D, TNFRSF11B, TNFRSF12A, TNFRSF17, TNFRSF1A, TNFRSF1B, TNFRSF21, TNFRSF6B, TNFSF10, TNIK, TNIP1, TNK1, TNKS1BP1, TNNC1, TNNT3, TNPO1, TNPO2, TNPO3, TNS3, TNS4, TNXB, TOE1, TOGARAM2, TOLLIP, TOM1, TOM1L1, TOM1L2, TOMM20, TOMM22, TOMM34, TOMM40, TOMM6, TOMM70, TOP1, TOP1MT, TOP2A, TOP2B, TOP3A, TOR1A, TOR1AIP2, TOR1B, TOR2A, TOR3A, TOR4A, TP53I3, TP53RK, TPBG
TPCN1, TPD52, TPD52L1, TPD52L2, TPH2, TPI1, TPK1, TPM1, TPM2, TPM3, TPM4, TPMT, TPP1, TPP2, TPPP, TPPP3, TPR, TPRA1, TPRN, TPST1, TPT1, TRA2A, TRA2B, TRABD, TRABD2A, TRADD, TRAF2, TRAF4, TRAF7, TRAM1, TRAP1, TRAPPC1, TRAPPC11, TRAPPC2L, TRAPPC3, TRAPPC5, TRAPPC6B, TRAPPC8, TRAT1, TRHDE, TRIL, TRIM14, TRIM15, TRIM16, TRIM21, TRIM22, TRIM23, TRIM25, TRIM26, TRIM28
TRIM3, TRIM32, TRIM33, TRIM47, TRIM56, TRIM72, TRIM75, TRIO, TRIOBP, TRIP10, TRIP12, TRIP13, TRIP6, TRMT1, TRMT11, TRMT112, TRMT1L, TRMT2A, TRMT6, TRMT61A, TRNT1, TROAP, TRPM4, TRPT1, TRPV2, TRPV4, TRRAP, TSBP1, TSC22D1, TSFM, TSG101, TSGA10, TSKU, TSN, TSNAX, TSPAN1, TSPAN10, TSPAN11, TSPAN13, TSPAN14, TSPAN15, TSPAN3, TSPAN33, TSPAN4, TSPAN5, TSPAN6, TSPAN7, TSPAN8, TSPAN9, TSPO
TSPY10, TSPYL5, TSR1, TST, TSTD1, TTC1, TTC13, TTC27, TTC29, TTC33, TTC38, TTC5, TTC7A, TTC9, TTC9C, TTI1, TTL, TTLL12, TTLL4, TTN, TTYH1, TTYH2, TTYH3, TUBA1A, TUBA1B, TUBA1C, TUBA3C, TUBA3D, TUBA3E, TUBA4A, TUBA4B, TUBA8, TUBAL3, TUBB, TUBB1, TUBB2A, TUBB2B, TUBB3, TUBB4A, TUBB4B, TUBB6, TUBB8, TUBG1, TUBGCP2, TUBGCP3, TUFM, TUSC2, TUT4, TWF1, TWF2
TXLNA, TXN, TXNDC17, TXNDC5, TXNIP, TXNL1, TXNL4B, TXNRD1, TYK2, TYMP, TYMS, TYRO3, TYROBP, TYRP1, U2AF1, U2AF1L4, U2AF2, U2SURP, UACA, UAP1, UAP1L1, UBA1, UBA2, UBA3, UBA5, UBA52, UBA6, UBA7, UBAC1, UBAC2, UBAP2, UBAP2L, UBASH3A, UBASH3B, UBB, UBC, UBE2A, UBE2C, UBE2D1, UBE2D3, UBE2G1, UBE2G2, UBE2H, UBE2I, UBE2K, UBE2L3, UBE2L6, UBE2M, UBE2N, UBE2NL
UBE2O, UBE2R2, UBE2S, UBE2T, UBE2V1, UBE2V2, UBE2Z, UBE3A, UBE3B, UBE3C, UBE4A, UBE4B, UBL3, UBL4A, UBL5, UBL7, UBP1, UBQLN1, UBR1, UBR4, UBR5, UBTD1, UBTD2, UBTF, UBTFL1, UBXN1, UBXN4, UBXN6, UBXN7, UCHL1, UCHL3, UCHL5, UCK2, UEVLD, UFC1, UFD1, UFL1, UFM1, UGCG, UGDH, UGGT1, UGP2, UGT1A6, UHRF1, ULBP1, ULBP2, ULBP3, ULK3, UMPS, UNC119B
UNC13D, UNC45A, UNC5A, UNC5CL, UNC80, UNC93B1, UPF1, UPF2, UPK1B, UPK3BL1, UPP1, UQCC1, UQCR10, UQCR11, UQCRB, UQCRC1, UQCRC2, UQCRFS1, UQCRFS1P1, UQCRH, UQCRQ, URB1, URB2, UROC1, UROD, USH1C, USO1, USP10, USP14, USP15, USP19, USP24, USP34, USP39, USP5, USP6NL, USP7, USP8, USP9X, USP9Y, UTP14A, UTP18, UTP20, UTP23, UTP3, UTP4, UTRN, UTS2B, UVRAG, UXS1
UXT, VAC14, VAMP1, VAMP2, VAMP3, VAMP4, VAMP5, VAMP7, VAMP8, VANGL1, VAPA, VAPB, VARS1, VASH1, VASN, VASP, VAT1, VAV1, VAV2, VBP1, VCAM1, VCAN, VCL, VCP, VDAC1, VDAC2, VDAC3, VGF, VIL1, VILL, VIM, VIT, VKORC1, VKORC1L1, VLDLR, VMA21, VMP1, VPS11, VPS13A, VPS13C, VPS16, VPS18, VPS25, VPS26A, VPS26B, VPS28, VPS29, VPS33A, VPS33B, VPS35
VPS35L, VPS36, VPS37A, VPS37B, VPS37C, VPS37D, VPS41, VPS45, VPS4A, VPS4B, VPS50, VPS51, VPS52, VPS53, VPS9D1, VRK1, VSNL1, VTA1, VTI1A, VTI1B, VTN, VWA1, VWA2, VWF, WARS1, WASF1, WASF2, WASHC2A, WASHC2C, WASHC4, WASHC5, WASL, WBP11, WBP1L, WBP2, WDFY1, WDFY3, WDHD1, WDR1, WDR11, WDR18, WDR20, WDR26, WDR33, WDR36, WDR4, WDR43, WDR45, WDR45B, WDR48
WDR5, WDR6, WDR7, WDR74, WDR77, WDR81, WDR82, WDR87, WDR91, WEE1, WFDC1, WFS1, WLS, WNK1, WNT1, WNT16, WNT5A, WNT5B, WNT6, WRAP73, WTAP, WWP1, WWP2, XAB2, XAGE1B, XDH, XIRP2, XPNPEP1, XPNPEP2, XPNPEP3, XPO1, XPO4, XPO5, XPO6, XPO7, XPOT, XRCC5, XRCC6, XRN2, XYLB, YARS1, YARS2, YBX1, YBX2, YBX3, YES1, YIF1A, YIF1B, YIPF3, YIPF4
YIPF5, YIPF6, YKT6, YOD1, YPEL5, YRDC, YTHDC2, YTHDF1, YTHDF2, YTHDF3, YWHAB, YWHAE, YWHAG, YWHAH, YWHAQ, YWHAZ, ZAP70, ZBED6, ZBTB8OS, ZC3H15, ZC3H18, ZC3HAV1, ZCCHC3, ZCCHC8, ZDBF2, ZDHHC14, ZDHHC20, ZDHHC23, ZDHHC5, ZDHHC9, ZFAND1, ZFAND4, ZFC3H1, ZFP36L1, ZFPL1, ZFYVE16, ZG16B, ZGRF1, ZMPSTE24, ZMYM6, ZNF169, ZNF185, ZNF19, ZNF207, ZNF214, ZNF225, ZNF326, ZNF407, ZNF480, ZNF512
ZNF622, ZNF625, ZNF687, ZNF792, ZNRD2, ZNRF2, ZPR1, ZRANB1, ZRANB3, ZSCAN26, ZW10, ZWILCH, ZYX, ZZEF1